Flatfishes colonised freshwater environments by acquisition of various DHA biosynthetic pathways
Flatfishes colonised freshwater environments by acquisition of various DHA biosynthetic pathways. Yoshiyuki Matsushita, et al. Commun Biol. 2020;3:516. PMC7501227, F1

Fatty acids are represented by the n − x system of nomenclature. Desaturation and elongation steps are indicated by white arrows with the position of the double bond to be introduced and black arrows with carbon chain length, respectively. The two alternative pathways used to synthesise DHA from 22:5n − 3 are coloured with orange and blue for the Sprecher pathway and Δ4 pathway, respectively.
